Organism: Arabidopsis thaliana
EC: 2.3.1.195

Reactions catalysed:
(3Z)-3-Hexen-1-ol + Acetyl-CoA => cis-3-Hexenyl acetate + Coenzyme A

Function:
Acyltransferase involved in the production of green leaf volatiles (GLVs). Uses acetyl-CoA as substrate, but not malonyl-CoA or benzoyl-CoA. Prefers primary, medium-chain-length, aliphatic alcohols.

Enzyme or complex: (Z)-3-hexen-1-ol acetyltransferase (CHAT, UniProt Q9SRQ2)